Category: APC;SLC;SLC5
Organism: Homo sapiens
Source: Almen2009, classes

Members (10):
SLC5A10, SLC5A11, SLC5A12, SLC5A3, SLC5A4, SLC5A5, SLC5A6, SLC5A7, SLC5A8, SLC5A9